Tln2 (MGI:MGI:1917799)
Organism: Mus musculus
Type: Gene Ontology causal activity model

Other statements:
- Tln2 (located in fascia adherens) [PMID 11732910]
- Tln2 (located in synapse (part of T cell)) [PMID 15128768]